The ABC Bacteriocin Exporter Accessory Protein (BEA) Family (TC 8.A.12)
============================================================

Transporter Classification Database family. Class 8: Accessory Factors Involved in Transport; subclass 8.A: Auxiliary transport proteins.

&9;The BEA family accesory proteins are small proteins of 127-174 amino acyl residues that function in conjunction with export porters of the ABC superfamily. They are found in Gram-positive bacteria and function in the export of bacteriocins. Without these accessory proteins, the ABC exporters are nonfunctional. BEA family proteins exhibit a single C-terminal, putative, transmembrane spanner.